Reaction: (R)-reticuline (MNXM1699) + a reduced flavin (MNXM728238) + O2 (MNXM735438) = salutaridine (MNXM2280) + an oxidized flavin (MNXM729100) + 2 H2O (WATER)
Not balanced or not checked.

The same reaction in each source database:
- MetaCyc: (R)-reticuline + dioxygen + a reduced [NADPH-hemoprotein reductase] => salutaridine + 2 H2O + an oxidized [NADPH-hemoprotein reductase]

Names: salutaridine synthase
EC numbers: 1.14.19.67 (salutaridine synthase)
Source identifiers: MetaCyc 1.1.3.35-RXN
MetaNetX MNXR148909
